A compound

## Properties
Formula: C14H11NO3
Exact mass: 241.0739
Mol weight: 241.24

## Reactions
3 Malonyl-CoA + N-Methylanthraniloyl-CoA <=> 4 CoA + this compound + 3 CO2 + H2O (R07250, EC 2.3.1.159)
this compound <=> Melicopicine (R08470)
this compound <=> Acronycine (R08471)
this compound <=> Rutacridone (R08472)

## Pathways
Biosynthesis of various alkaloids (map00996)
Biosynthesis of alkaloids derived from shikimate pathway (map01063)
Biosynthesis of secondary metabolites (map01110)

The compound described above: 1,3-Dihydroxy-N-methylacridone
KEGG compound C12093

## Cross-references
CAS: 28333-02-0
PubChem: 14242
ChEBI: 30306
J-GLOBAL: J338.116A
